Import and export through the nuclear pore

Organism: Plasmodium falciparum 3D7
Source: Malaria Parasite Metabolic Pathways (MPMP)

Proteins in the map:
- Exportin: PF3D7_0302900 (exportin-1, putative)
- Importin a: PF3D7_0812400 (karyopherin alpha)
- importin alpha re-exporter: PF3D7_0932800
- Importin b: PF3D7_0524000 (karyopherin beta); PF3D7_0627700 (transportin); PF3D7_0815200 (importin beta, putative)
- importin b: PF3D7_0706000 (importin-7, putative)
- Mog1: PF3D7_1346200 (nuclear import protein MOG1, putative)
- RanBP2: PF3D7_0408300 (zinc finger ran-binding domain-containing protein 2, putative); PF3D7_1353400 (Ran-binding protein, putative)
- RanG(D/T)P: PF3D7_1117700 (GTP-binding nuclear protein RAN/TC4)
- RanGAP: PF3D7_1405100 (GTPase-activating protein, putative)
- RCC1: PF3D7_0403100 (regulator of chromosome condensation, putative); PF3D7_0418600 (regulator of chromosome condensation, putative); PF3D7_0508500 (nd6 protein, putative); PF3D7_0711500 (regulator of chromosome condensation, putative); PF3D7_0919900 (regulator of chromosome condensation, putative); PF3D7_1137400 (UVB-resistance protein UVR8 homologue); PF3D7_1220300 (cell cycle associated protein, putative); PF3D7_1356600 (regulator of chromosome condensation, putative)

Category: Physiology > Transport through the nuclear pore
